RHEA:84463: (7Z,10Z)-hexadecadienoyl-CoA + oxidized [electron-transfer flavoprotein] + H(+) = (2E,7Z,10Z)-hexadecatrienoyl-CoA + reduced [electron-transfer flavoprotein]

Participants:
- (7Z,10Z)-hexadecadienoyl-CoA [(7Z,10Z)-hexadecadienoyl-CoA(4−)]: CHEBI:233825; formula C37H58N7O17P3S, charge -4; SMILES CCCCC/C=C\C/C=C\CCCCCC(=O)SCCNC(=O)CCNC(=O)[C@H](O)C(C)(C)COP(=O)([O-])OP(=O)([O-])OC[C@H]1O[C@@H](n2cnc3c(N)ncnc32)[C@H](O)[C@@H]1OP(=O)([O-])[O-]
- oxidized [electron-transfer flavoprotein]: GENERIC:10685; reactive part FAD (CHEBI:57692)
- H(+) [hydron]: CHEBI:15378; formula H, charge 1; SMILES [H+]
- (2E,7Z,10Z)-hexadecatrienoyl-CoA [(2E,7Z,10Z)-hexadecatrienoyl-CoA(4−)]: CHEBI:233785; formula C37H56N7O17P3S, charge -4; SMILES CCCCC/C=C\C/C=C\CCC/C=C/C(=O)SCCNC(=O)CCNC(=O)[C@H](O)C(C)(C)COP(=O)([O-])OP(=O)([O-])OC[C@H]1O[C@@H](n2cnc3c(N)ncnc32)[C@H](O)[C@@H]1OP(=O)([O-])[O-]
- reduced [electron-transfer flavoprotein]: GENERIC:10686; reactive part FADH2 (CHEBI:58307)
Reaction SMILES (left to right): CCCCC/C=C\C/C=C\CCCCCC(=O)SCCNC(=O)CCNC(=O)[C@H](O)C(C)(C)COP(=O)([O-])OP(=O)([O-])OC[C@H]1O[C@@H](N2C=NC3=C2N=CN=C3N)[C@H](O)[C@@H]1OP(=O)([O-])[O-].CC1=CC2=C(C=C1C)N(C[C@H](O)[C@H](O)[C@H](O)COP(=O)([O-])OP(=O)([O-])OC[C@H]1O[C@@H](N3C=NC4=C3N=CN=C4N)[C@H](O)[C@@H]1O)C1=NC(=O)[N-]C(=O)C1=N2.[H+]>>CCCCC/C=C\C/C=C\CCC/C=C/C(=O)SCCNC(=O)CCNC(=O)[C@H](O)C(C)(C)COP(=O)([O-])OP(=O)([O-])OC[C@H]1O[C@@H](N2C=NC3=C2N=CN=C3N)[C@H](O)[C@@H]1OP(=O)([O-])[O-].CC1=CC2=C(C=C1C)N(C[C@H](O)[C@H](O)[C@H](O)COP(=O)([O-])OP(=O)([O-])OC[C@H]1O[C@@H](N3C=NC4=C3N=CN=C4N)[C@H](O)[C@@H]1O)C1=C(N2)C(=O)NC(=O)N1
Status: preliminary, chemically balanced.
Gene Ontology function: GO:0004466 long-chain fatty acyl-CoA dehydrogenase activity
Comment: Inferred from experimental evidence in parent RHEA:17721.
Specific form of: a long-chain 2,3-saturated fatty acyl-CoA + oxidized [electron-transfer flavoprotein] + H(+) = a long-chain (2E)-enoyl-CoA + reduced [electron-transfer flavoprotein] (RHEA:17721)

Enzymes curated in Swiss-Prot (13 proteins, 6 organisms):
- Bos taurus (Bovine): ACADVL, Very long-chain specific acyl-CoA dehydrogenase, mitochondrial (P48818; physiological direction left-to-right; by similarity)
- Homo sapiens (Human): ACADL, Long-chain specific acyl-CoA dehydrogenase, mitochondrial (P28330; physiological direction left-to-right; curator inference; PMID:17564966); ACADVL, Very long-chain acyl-CoA dehydrogenase, mitochondrial (P49748; physiological direction left-to-right; curator inference; PMID:17564966); ACAD9, Complex I assembly factor ACAD9, mitochondrial (Q9H845; physiological direction left-to-right; curator inference; PMID:16020546, PMID:17564966)
- Macaca fascicularis (Crab-eating macaque) (Cynomolgus monkey): ACADL, Long-chain specific acyl-CoA dehydrogenase, mitochondrial (Q60HI0; physiological direction left-to-right; by similarity); ACADVL, Very long-chain specific acyl-CoA dehydrogenase, mitochondrial (Q8HXY7; physiological direction left-to-right; by similarity)
- Mus musculus (Mouse): Acadvl, Very long-chain specific acyl-CoA dehydrogenase, mitochondrial (P50544; physiological direction left-to-right; by similarity); Acadl, Long-chain specific acyl-CoA dehydrogenase, mitochondrial (P51174; physiological direction left-to-right; by similarity); Acad9, Complex I assembly factor ACAD9, mitochondrial (Q8JZN5; physiological direction left-to-right; by similarity)
- Rattus norvegicus (Rat): Acad9, Complex I assembly factor ACAD9, mitochondrial (B1WC61; physiological direction left-to-right; by similarity); Acadl, Long-chain specific acyl-CoA dehydrogenase, mitochondrial (P15650; physiological direction left-to-right; by similarity); Acadvl, Very long-chain specific acyl-CoA dehydrogenase, mitochondrial (P45953; physiological direction left-to-right; by similarity)
- Sus scrofa (Pig): ACADL, Long-chain specific acyl-CoA dehydrogenase, mitochondrial (P79274; physiological direction left-to-right; by similarity)

Literature: PMID:26474213
